CAMK2A (Homo sapiens): relations recorded in HumanCyc
These relations were computed from reaction records, so a cited paper may support only one of the underlying steps.

CAMK2A catalyses a step that follows the step catalysed by OGA [PMID 11788610].